MNXR144108: reaction in the MetaNetX namespace

Reaction: luteolin (MNXM1086) + UDP-alpha-D-glucose (MNXM1364019) = UDP (MNXM1102128) + H(+) (MNXM1) + isoorientin (MNXM736532)
Mass and charge balanced.
Compounds:
- luteolin (MNXM1086; chebi:57545), C15H9O6, charge -1, SMILES O=C1C=C(C2=CC(O)=C(O)C=C2)OC2=CC([O-])=CC(O)=C12
- UDP-alpha-D-glucose (MNXM1364019; chebi:58885), C15H22N2O17P2, charge -2, SMILES O=C1C=CN([C@@H]2O[C@H](COP(=O)([O-])OP(=O)([O-])O[C@H]3O[C@H](CO)[C@@H](O)[C@H](O)[C@H]3O)[C@@H](O)[C@H]2O)C(=O)N1
- UDP (MNXM1102128; chebi:58223), C9H11N2O12P2, charge -3, SMILES O=C1C=CN([C@@H]2O[C@H](COP(=O)([O-])OP(=O)([O-])[O-])[C@@H](O)[C@H]2O)C(=O)N1
- H(+) (MNXM1; mnx:PROTON), H, charge 1, SMILES [H+]
- isoorientin (MNXM736532; chebi:58333), C21H19O11, charge -1, SMILES O=C1C=C(C2=CC(O)=C(O)C=C2)OC2=CC([O-])=C([C@@H]3O[C@H](CO)[C@@H](O)[C@H](O)[C@H]3O)C(O)=C12
EC numbers: 2.4.1.M79

The same reaction in each source database:
- MetaCyc RXN-9081: UDP-alpha-D-glucose + luteolin => isoorientin + UDP + H+
- Rhea 78783: luteolin + UDP-alpha-D-glucose = isoorientin + UDP + H(+)
